MNXR122825: RXN-9448.c

Reaction: N6,N6,O-tridemethylpuromycin + H2O = L-tyrosine + 3'-amino-3'-deoxyadenosine
Mass and charge balanced.

The same reaction in each source database:
- MetaCyc RXN-9448: 3'-amino-3'-deoxyadenosine + L-tyrosine => N6,N6,O-tridemethylpuromycin + H2O
- ModelSEED rxn25577 (RXN-9448.c): L-Tyrosine + 3'-amino-3'-deoxy adenosine = H2O + N6,N6,O-tridemethylpuromycin
